maltotriose
Macaca fascicularis, Comparative Toxicogenomics Database, MeSH C008317

Effects on cell and tissue processes:
- [Moxifloxacin inhibits the reaction [[Sodium Lactate co-treated with Pyruvates] results in increased gluconeogenesis]] which results in decreased abundance of maltotriose, in Hepatocytes, Cells, Cultured (PMID 32004540)
